Left side:
- 2-phenylethylamine [2-phenylethanaminium]: CHEBI:225237; formula C8H12N, charge 1; SMILES [NH3+]CCc1ccccc1
- acetyl-CoA [acetyl-CoA(4−)]: CHEBI:57288; formula C23H34N7O17P3S, charge -4; SMILES CC(=O)SCCNC(=O)CCNC(=O)[C@H](O)C(C)(C)COP(=O)([O-])OP(=O)([O-])OC[C@H]1O[C@@H](n2cnc3c(N)ncnc32)[C@H](O)[C@@H]1OP(=O)([O-])[O-]
Right side:
- N-(2-phenylethyl)acetamide [N-acetylphenylethylamine]: CHEBI:18177; formula C10H13NO, charge 0; SMILES CC(=O)NCCc1ccccc1
- CoA [coenzyme A(4−)]: CHEBI:57287; formula C21H32N7O16P3S, charge -4; SMILES CC(C)(COP(=O)([O-])OP(=O)([O-])OC[C@H]1O[C@@H](n2cnc3c(N)ncnc32)[C@H](O)[C@@H]1OP(=O)([O-])[O-])[C@@H](O)C(=O)NCCC(=O)NCCS
- H(+) [hydron]: CHEBI:15378; formula H, charge 1; SMILES [H+]
Reaction SMILES (left to right): [NH3+]CCC1=CC=CC=C1.CC(=O)SCCNC(=O)CCNC(=O)[C@H](O)C(C)(C)COP(=O)([O-])OP(=O)([O-])OC[C@H]1O[C@@H](N2C=NC3=C2N=CN=C3N)[C@H](O)[C@@H]1OP(=O)([O-])[O-]>>CC(=O)NCCC1=CC=CC=C1.CC(C)(COP(=O)([O-])OP(=O)([O-])OC[C@H]1O[C@@H](N2C=NC3=C2N=CN=C3N)[C@H](O)[C@@H]1OP(=O)([O-])[O-])[C@@H](O)C(=O)NCCC(=O)NCCS.[H+]
Status: approved, chemically balanced.

Enzymes curated in Swiss-Prot (11 proteins, 10 organisms):
- Drosophila melanogaster (Fruit fly): speck, Arylalkylamine N-acetyltransferase 1 (Q94521; experimental; PMID:25406072); AANATL2, Arylalkylamine N-acetyltransferase-like 2 (Q9VMG0; physiological direction left-to-right; experimental; PMID:26476413)
- Homo sapiens (Human): AANAT, Serotonin N-acetyltransferase (Q16613; experimental; PMID:10722724, PMID:11313340)
- Ovis aries (Sheep): AANAT, Serotonin N-acetyltransferase (Q29495; experimental; PMID:11313340)
- Bos taurus (Bovine): AANAT, Serotonin N-acetyltransferase (O02785; by similarity)
- Gallus gallus (Chicken): AANAT, Serotonin N-acetyltransferase (P79774; by similarity)
- Macaca mulatta (Rhesus macaque): AANAT, Serotonin N-acetyltransferase (O97756; by similarity)
- Mesocricetus auratus (Golden hamster): AANAT, Serotonin N-acetyltransferase (Q9R0A9; by similarity)
- Mus musculus (Mouse): Aanat, Serotonin N-acetyltransferase (O88816; by similarity)
- Pan troglodytes (Chimpanzee): AANAT, Serotonin N-acetyltransferase (Q5IS55; by similarity)
- Rattus norvegicus (Rat): Aanat, Serotonin N-acetyltransferase (Q64666; by similarity)

Literature: PMID:25406072

These participants make up RHEA:66148: 2-phenylethylamine + acetyl-CoA = N-(2-phenylethyl)acetamide + CoA + H(+)
Gene Ontology function: GO:0004059 aralkylamine N-acetyltransferase activity
Specific form of: a 2-arylethylamine + acetyl-CoA = an N-acetyl-2-arylethylamine + CoA + H(+) (RHEA:20497)
